Pathway figure: Molecular Biology Networks and Key Gene Regulators for Inflammatory Biomarkers Shared by Breast Cancer Development: Multi-Omics Systems Analysis
Paper: PMC8469138
Possible Homo sapiens genes, matched automatically to the figure's text: CD3E, SIT1, SH2D2A, CD3G, CD96, STAT4, PYGL, CRTAM, IRF9, RTP4, ITK, CD28, LCK, OASL, CD226, CD247, CD3D, TPM1, ACTN3, CD2, CTLA4, ACTN2, TNNT3, NEB, TTN, TCAP, TPM2, CYBA, CD44, HRC, IRF5, CD84, CXCL16
